Organism: Mus musculus
Source: TRRUST v2
Content: regulatory links found by sentence-based text mining and checked by hand

Activated targets (16):
- Ampd1 (adenosine monophosphate deaminase 1): PMID 26101156
- Bglap (bone gamma carboxyglutamate protein): PMID 21652706
- Bglap2 (bone gamma-carboxyglutamate protein 2): PMID 21652706
- Des (desmin): PMID 8062833
- Dlx5 (distal-less homeobox 5): PMID 17420000
- Dlx6 (distal-less homeobox 6): PMID 17420000
- Frzb (frizzled-related protein): PMID 22161640
- Hand2 (heart and neural crest derivatives expressed 2): PMID 17420000
- Il10 (interleukin 10): PMID 21454555
- Il1rn (interleukin 1 receptor antagonist): PMID 21454555
- Myh4 (myosin, heavy polypeptide 4, skeletal muscle): PMID 9614136
- Myoz2 (myozenin 2): PMID 17341303
- Runx2 (runt related transcription factor 2): PMID 21652706
- Sfrp2 (secreted frizzled-related protein 2): PMID 22161640
- Socs2 (suppressor of cytokine signaling 2): PMID 25858143
- Sp7 (Sp7 transcription factor 7): PMID 21652706

Repressed targets (3):
- Ckm (creatine kinase, muscle): PMID 15040454
- Rgr (retinal G protein coupled receptor): PMID 21715356
- Rho (rhodopsin): PMID 21715356

Targets, direction not stated (9):
- Myom2 (myomesin 2): PMID 17875930
- Myh1 (myosin, heavy polypeptide 1, skeletal muscle, adult): PMID 17210568
- Capn2 (calpain 2): PMID 12559913
- Jun (Jun proto-oncogene, AP-1 transcription factor subunit): PMID 9252389
- Calr (calreticulin): PMID 15998798
- Myog (myogenin): PMID 10548518, 15546868
- Hdac4 (histone deacetylase 4): PMID 17373667
- Myom1 (myomesin 1): PMID 17875930
- Myom3 (myomesin family, member 3): PMID 17875930

Transcription factor: Mef2c (myocyte enhancer factor 2C)
